MNXR123658: RXN4FS-21.c

Reaction: abscisic alcohol (MNXM739535) = trans-abscisic alcohol (MNXM87593)
Mass and charge balanced.
Compounds:
- abscisic alcohol (MNXM739535; chebi:22145), C15H22O3, charge 0, SMILES CC1=CC(=O)CC(C)(C)[C@@]1(O)/C=C/C(C)=C\CO
- trans-abscisic alcohol (MNXM87593; chebi:27068), C15H22O3, charge 0, SMILES CC1=CC(=O)CC(C)(C)[C@@]1(O)/C=C/C(C)=C/CO
EC numbers: 5.2.1; 5.2.1.-

The same reaction in each source database:
- MetaCyc RXN4FS-21: cis-abscisic alcohol => trans-abscisic alcohol
- ModelSEED rxn26765 (RXN4FS-21.c): Abscisic alcohol = trans-ABA alcohol
